Relations of Homo sapiens L2HGDH in HumanCyc, through Pathway Commons
Pathway Commons derived these pairs by rule from the database's reactions. Any PMIDs belong to those reactions, and may not test the pair.

L2HGDH catalyses a step that follows the step catalysed by CH25H [PMID 9852097]; COQ7 [PMID 10501970]; DIO1; DIO2 [PMID 10403186, 11108274, 12586771, 18339710, 18821722]; DIO3 [PMID 7593630, 12586771, 12746313, 18339710, 18821722]; MOCOS; MOCS1; PTGS1 [PMID 1907252]; PTGS2 [PMID 7568157, 12391014, 15753205, 16373578]; SCLY; TYR [PMID 11171088]; TYRP1.
L2HGDH catalyses a step that precedes the step catalysed by AADAT [PMID 12126930, 13069505, 15385440, 15548604, 16005139, 18056995 and 2 more]; AASS [PMID 235294, 1169916, 6434529, 10775527, 15385440, 15548604 and 1 more]; ABAT [PMID 7851425, 11238307, 15385440, 15548604, 16005139]; ADHFE1 [PMID 3182820, 15385440, 15548604, 16005139, 16435184]; ALKBH1; ALKBH3; ALKBH4; ALKBH5; ALKBH7; ASPH; BBOX1 [PMID 9753662]; BCAT1 [PMID 6933702]; BCAT2 [PMID 6933702, 9165094, 11170829, 11264579, 12269802, 15385440 and 2 more]; CH25H [PMID 9852097]; CISD1 [PMID 36194135]; COQ7 [PMID 10501970]; DIO1; DIO2 [PMID 10403186, 11108274, 12586771, 18339710, 18821722]; DIO3 [PMID 7593630, 12586771, 12746313, 18339710, 18821722]; FTO; GOT1 [PMID 3346220, 7113743, 7460273]; GOT1L1; GOT2 [PMID 754189, 9537447, 15385440, 15548604, 16005139, 17442055 and 3 more]; GPT [PMID 1931970]; GPT2 [PMID 11863375, 15385440, 15548604, 16005139, 19360321].
L2HGDH catalyses a step that precedes the step catalysed by JMJD7 [PMID 29915238]; KDM3A [PMID 16603237, 27337104]; KDM5C [PMID 27337104]; KDM6B [PMID 27337104]; KDM8; KYAT1 [PMID 15606768]; KYAT3; MOCOS; MOCS1; PHYH [PMID 8954107, 9565335, 10767344, 21683154]; PSAT1 [PMID 12633500]; PTGS1 [PMID 1907252]; PTGS2 [PMID 7568157, 12391014, 15753205, 16373578]; RIOX1 [PMID 23103944]; RIOX2 [PMID 23103944]; SCLY; TAT [PMID 6128088, 7999802]; TET1 [PMID 20639862, 21817016]; TMLHE [PMID 11431483, 15385440, 15548604, 15754339, 16005139]; TYR [PMID 11171088]; TYRP1; TYW5 [PMID 20972222].
L2HGDH controls consumption of (S)-2-hydroxyglutarate(2-); acceptor.
L2HGDH controls production of 2-oxoglutarate(2-) [PMID 15385440, 15548604, 16005139]; hydrogen donor.